6-(3-(2-hydroxyethyl)amino-1-propyl)-5,6-dihydro-2,3-dimethoxy-8,9-methylenedioxy-5,11-dioxo-11H-indeno(1,2-)isoquinoline
organism not stated, Comparative Toxicogenomics Database, MeSH C415158

Effects on cell and tissue processes:
- 6-(3-(2-hydroxyethyl)amino-1-propyl)-5,6-dihydro-2,3-dimethoxy-8,9-methylenedioxy-5,11-dioxo-11H-indeno(1,2-)isoquinoline results in decreased DNA ligation (PMID 21710981)
